Organisms with evidence: Escherichia coli str. K-12 substr. MG1655, Streptococcus mutans, Klebsiella pneumoniae
Source: MetaCyc

Reactions in order:
1. D-sorbitol 6-phosphate + NAD+ <=> keto-D-fructose 6-phosphate + NADH + H+ (EC 1.1.1.140)
   enzyme: sorbitol-6-phosphate 2-dehydrogenase, gene not recorded
   enzyme: sorbitol-6-phosphate 2-dehydrogenase [Escherichia coli], encoded by srlD (b2705); inhibited by N-ethylmaleimide, D-mannopyranose 6-phosphate, 5-phospho-D-arabinonate, 5-phospho-D-arabinonohydroxamate, diethylpyrocarbonate; located in cytosol
   enzyme: sorbitol-6-phosphate 2-dehydrogenase [Streptococcus mutans], encoded by srlD (Q9X671)
   enzyme: sorbitol-6-phosphate 2-dehydrogenase [Klebsiella pneumoniae], encoded by sorD; located in cytosol

Genes (2): srlD, sorD

The pathway described above is: D-sorbitol degradation II

Identifier: SORBDEG-PWY
Pathway class: Alditol Degradation
Part of: superpathway of hexitol degradation (bacteria); hexitol fermentation to lactate, formate, ethanol and acetate
Linked pathways: keto-D-fructose 6-phosphate -> glycolysis II (from fructose 6-phosphate)
Expected taxonomic range: Bacteria; Viridiplantae
